Arachidonic acid metabolism in Homo sapiens
Subsystem of Recon 2, a genome-scale metabolic model of Homo sapiens, version 2.04. It holds 73 reactions and 47 genes.

reaction | equation | compartment | EC | gene rule | PMID
RE1952 | H2O + 5(S),6(S)-epoxy-15(R)-hydroxyeicosatetraenoate <=> 15-epi-lipoxin A4 | cytosol | 3.3.2.9 | EPHX2 | 11323741, 9870464
RE1952 | H2O + 5(S),6(S)-epoxy-15(R)-hydroxyeicosatetraenoate <=> 15-epi-lipoxin A4 | peroxisome | 3.3.2.9 | EPHX2 | 11323741, 9870464
RE1954 | H+ + NADPH + 15-oxo-lipoxin A4 <=> NADP+ + 13,14-dihydro-15-oxo-lipoxin A4 | cytosol | - | - | 10837478
RE1956 | H2O + 5(S),6(S)-epoxy-15(R)-hydroxyeicosatetraenoate <=> 15-epi-lipoxin B4 | cytosol | 3.3.2.9 | EPHX2 | 11323741, 9870464
RE1956 | H2O + 5(S),6(S)-epoxy-15(R)-hydroxyeicosatetraenoate <=> 15-epi-lipoxin B4 | peroxisome | 3.3.2.9 | EPHX2 | 11323741, 9870464
RE2048 | O2 + 15(R)-Hydroxy-(5Z,8Z,11Z,13E)-eicosatetraenoate => H2O + 5(S),6(S)-epoxy-15(R)-hydroxyeicosatetraenoate | nucleus | 1.13.11.34 | ALOX5 | 11323741, 9870464
RE2048 | O2 + 15(R)-Hydroxy-(5Z,8Z,11Z,13E)-eicosatetraenoate => H2O + 5(S),6(S)-epoxy-15(R)-hydroxyeicosatetraenoate | endoplasmic reticulum | 1.13.11.34 | - | 11323741, 9870464
RE1952 | H2O + 5(S),6(S)-epoxy-15(R)-hydroxyeicosatetraenoate <=> 15-epi-lipoxin A4 | endoplasmic reticulum | 3.3.2.9 | EPHX1 | 11323741, 9870464
RE1956 | H2O + 5(S),6(S)-epoxy-15(R)-hydroxyeicosatetraenoate <=> 15-epi-lipoxin B4 | endoplasmic reticulum | 3.3.2.9 | EPHX1 | 11323741, 9870464
RE2563 | H2O + 2-Arachidonoylglycerol <=> H+ + arachidonate + Glycerol | cytosol | - | - | 11585048, 12023533
RE3286 | O2 + arachidonate + FADH2 => H2O + FAD + 5,6-EET | cytosol | 1.14.14.1 | - | 8651708
RE3287 | O2 + arachidonate + FADH2 => H2O + FAD + 11,12-EET | cytosol | 1.14.14.1 | - | 8651708
RE3288 | O2 + arachidonate + FADH2 => H2O + FAD + 8,9-EET | cytosol | 1.14.14.1 | - | 8651708
RE3289 | O2 + arachidonate + FADH2 => H2O + FAD + 14,15-EET | cytosol | 1.14.14.1 | - | 8651708
RE3033 | O2 + 15(S)-HPETE(1-) => Hydrogen peroxide + 5(S),6(S)-epoxy-15(S)-hydroxy-7E,9E,11Z,13E-eicosatetraenoic acid anion | cytosol | 1.13.11.34 | - | 11323741, 9870464
RE3038 | H2O + 5(S),6(S)-epoxy-15(S)-hydroxy-7E,9E,11Z,13E-eicosatetraenoic acid anion <=> Lipoxin B4 | cytosol | 3.3.2.9 | EPHX2 | 11323741, 9870464
RE3040 | H2O + 5(S),6(S)-epoxy-15(S)-hydroxy-7E,9E,11Z,13E-eicosatetraenoic acid anion <=> Lipoxin A4 | cytosol | 3.3.2.9 | EPHX2 | 11323741, 9870464
RE3033 | O2 + 15(S)-HPETE(1-) => Hydrogen peroxide + 5(S),6(S)-epoxy-15(S)-hydroxy-7E,9E,11Z,13E-eicosatetraenoic acid anion | nucleus | 1.13.11.34 | ALOX5 | 11323741, 9870464
RE3038 | H2O + 5(S),6(S)-epoxy-15(S)-hydroxy-7E,9E,11Z,13E-eicosatetraenoic acid anion <=> Lipoxin B4 | nucleus | 3.3.2.9 | - | 11323741, 9870464
RE3033 | O2 + 15(S)-HPETE(1-) => 5(S),6(S)-epoxy-15(S)-hydroxy-7E,9E,11Z,13E-eicosatetraenoic acid anion + Hydrogen peroxide | endoplasmic reticulum | 1.13.11.34 | - | 11323741, 9870464
RE3038 | H2O + 5(S),6(S)-epoxy-15(S)-hydroxy-7E,9E,11Z,13E-eicosatetraenoic acid anion <=> Lipoxin B4 | endoplasmic reticulum | 3.3.2.9 | EPHX1 | 11323741, 9870464
RE3040 | H2O + 5(S),6(S)-epoxy-15(S)-hydroxy-7E,9E,11Z,13E-eicosatetraenoic acid anion <=> Lipoxin A4 | endoplasmic reticulum | 3.3.2.9 | EPHX1 | 11323741, 9870464
RE3036 | 15(S)-HPETE(1-) <=> 14,15-DiHETE | cytosol | 1.13.11.31 | ALOX12 | 10224163
RE3044 | O2 + 2 14,15-DiHETE => 2 Lipoxin B4 | cytosol | 1.13.11.34 | - | 11323741, 9870464
RE3036 | 15(S)-HPETE(1-) <=> 14,15-DiHETE | nucleus | 1.13.11.31 | - | 10224163
RE3044 | O2 + 2 14,15-DiHETE => 2 Lipoxin B4 | nucleus | 1.13.11.34 | ALOX5 | 11323741, 9870464
RE3038 | H2O + 5(S),6(S)-epoxy-15(S)-hydroxy-7E,9E,11Z,13E-eicosatetraenoic acid anion <=> Lipoxin B4 | peroxisome | 3.3.2.9 | EPHX2 | 11323741, 9870464
RE3040 | H2O + 5(S),6(S)-epoxy-15(S)-hydroxy-7E,9E,11Z,13E-eicosatetraenoic acid anion <=> Lipoxin A4 | peroxisome | 3.3.2.9 | EPHX2 | 11323741, 9870464
RE3041 | O2 + H+ + NADPH + leukotriene A4(1-) => H2O + NADP+ + 5(S),6(S)-epoxy-15(S)-hydroxy-7E,9E,11Z,13E-eicosatetraenoic acid anion | cytosol | 1.13.11.34 | ALOX12 | 10224163, 11323741, 9870464
RE3041 | H+ + O2 + NADPH + leukotriene A4(1-) => H2O + NADP+ + 5(S),6(S)-epoxy-15(S)-hydroxy-7E,9E,11Z,13E-eicosatetraenoic acid anion | nucleus | 1.13.11.34 | ALOX5 | 10224163, 11323741, 9870464
RE3286 | O2 + arachidonate + FADH2 => H2O + FAD + 5,6-EET | endoplasmic reticulum | 1.14.14.1 | (CYP1A1) or (CYP1A2) or (CYP2E1) or (CYP3A4) or (CYP2C8) or (CYP2D6) or (CYP2A6) or (CYP19A1) or (CYP2C9) or (CYP4B1) or (CYP2B6) or (CYP3A5) or (CYP2A7) or (CYP3A7) or (CYP2F1) or (CYP2C18) or (CYP2J2) or (CYP4F8) or (CYP1B1) or (CYP2A13) or (CYP4Z1) or (CYP4X1) or (CYP2S1) or (CYP3A43) or (CYP4F11) or (CYP4F12) | 8651708
RE3287 | O2 + arachidonate + FADH2 => H2O + FAD + 11,12-EET | endoplasmic reticulum | 1.14.14.1 | (CYP1A1) or (CYP1A2) or (CYP2E1) or (CYP3A4) or (CYP2C8) or (CYP2D6) or (CYP2A6) or (CYP19A1) or (CYP2C9) or (CYP4B1) or (CYP2B6) or (CYP3A5) or (CYP2A7) or (CYP3A7) or (CYP2F1) or (CYP2C18) or (CYP2J2) or (CYP4F8) or (CYP1B1) or (CYP2A13) or (CYP4Z1) or (CYP4X1) or (CYP2S1) or (CYP3A43) or (CYP4F11) or (CYP4F12) | 8651708
RE3288 | O2 + arachidonate + FADH2 => H2O + FAD + 8,9-EET | endoplasmic reticulum | 1.14.14.1 | (CYP1A1) or (CYP1A2) or (CYP2E1) or (CYP3A4) or (CYP2C8) or (CYP2D6) or (CYP2A6) or (CYP19A1) or (CYP2C9) or (CYP4B1) or (CYP2B6) or (CYP3A5) or (CYP2A7) or (CYP3A7) or (CYP2F1) or (CYP2C18) or (CYP2J2) or (CYP4F8) or (CYP1B1) or (CYP2A13) or (CYP4Z1) or (CYP4X1) or (CYP2S1) or (CYP3A43) or (CYP4F11) or (CYP4F12) | 8651708
RE3289 | O2 + arachidonate + FADH2 => H2O + FAD + 14,15-EET | endoplasmic reticulum | 1.14.14.1 | (CYP1A1) or (CYP1A2) or (CYP2E1) or (CYP3A4) or (CYP2C8) or (CYP2D6) or (CYP2A6) or (CYP19A1) or (CYP2C9) or (CYP4B1) or (CYP2B6) or (CYP3A5) or (CYP2A7) or (CYP3A7) or (CYP2F1) or (CYP2C18) or (CYP2J2) or (CYP4F8) or (CYP1B1) or (CYP2A13) or (CYP4Z1) or (CYP4X1) or (CYP2S1) or (CYP3A43) or (CYP4F11) or (CYP4F12) | 8651708
RE3474 | O2 + H+ + NADPH + 5(S)-HETE => H2O + NADP+ + 20-hydroxy-5S-HETE | cytosol | 1.14.13.30 | - | 1326548, 7929234
RE3474 | O2 + H+ + NADPH + 5(S)-HETE => H2O + NADP+ + 20-hydroxy-5S-HETE | endoplasmic reticulum | 1.14.13.30 | (CYP4F2) or (CYP4F3) or (CYP4F22) | 1326548, 7929234
RE3475 | O2 + 2 5(S)-HETE => 2 5,15-DiHETE | cytosol | 1.13.11.34 | - | 1326548, 7929234
RE3475 | O2 + 2 5(S)-HETE => 2 5,15-DiHETE | nucleus | 1.13.11.34 | ALOX5 | 1326548, 7929234
RE3476 | NADP+ + 5(S)-HETE <=> H+ + NADPH + 5-oxo-(6E,8Z,11Z,14Z)-eicosatetraenoic acid | cytosol | 1.1.1.184 | (CBR3) or (CBR1) | 1326548, 7929234
RE3526 | O2 + 2 5-oxo-(6E,8Z,11Z,14Z)-eicosatetraenoic acid => 2 5-oxo-12(S)-hydroxy-eicosa-6E,8Z,10E,14Z-tetraenoate | cytosol | 1.13.11.31 | ALOX12 | 1326548, 7929234
RE3469 | 5-oxo-12(S)-hydroxy-eicosa-6E,8Z,10E,14Z-tetraenoate <=> 5-oxo-6-trans-leukotriene B4 | cytosol | - | - | 1326548, 7929234
RE3470 | NADP+ + leukotriene B4(1-) <=> H+ + NADPH + 5-oxo-12(S)-hydroxy-eicosa-6E,8Z,10E,14Z-tetraenoate | cytosol | 1.1.1.184 | (CBR3) or (CBR1) | 1326548, 7929234
RE3476 | NADP+ + 5(S)-HETE <=> H+ + NADPH + 5-oxo-(6E,8Z,11Z,14Z)-eicosatetraenoic acid | mitochondrion | 1.1.1.184 | DHRS4 | 1326548, 7929234
RE3526 | O2 + 2 5-oxo-(6E,8Z,11Z,14Z)-eicosatetraenoic acid => 2 5-oxo-12(S)-hydroxy-eicosa-6E,8Z,10E,14Z-tetraenoate | mitochondrion | 1.13.11.31 | - | 1326548, 7929234
RE3470 | NADP+ + leukotriene B4(1-) <=> H+ + NADPH + 5-oxo-12(S)-hydroxy-eicosa-6E,8Z,10E,14Z-tetraenoate | mitochondrion | 1.1.1.184 | DHRS4 | 1326548, 7929234
RE3476 | NADP+ + 5(S)-HETE <=> H+ + NADPH + 5-oxo-(6E,8Z,11Z,14Z)-eicosatetraenoic acid | peroxisome | 1.1.1.184 | DHRS4 | 1326548, 7929234
RE3526 | O2 + 2 5-oxo-(6E,8Z,11Z,14Z)-eicosatetraenoic acid => 2 5-oxo-12(S)-hydroxy-eicosa-6E,8Z,10E,14Z-tetraenoate | peroxisome | 1.13.11.31 | - | 1326548, 7929234
RE3470 | NADP+ + leukotriene B4(1-) <=> H+ + NADPH + 5-oxo-12(S)-hydroxy-eicosa-6E,8Z,10E,14Z-tetraenoate | peroxisome | 1.1.1.184 | DHRS4 | 1326548, 7929234
RE3513 | O2 + 2 12-hydroxyeicosatetraenoate => 2 leukotriene B4(1-) | cytosol | 1.13.11.34 | - | 10224163, 2377602, 9837935
RE3514 | O2 + H+ + NADPH + leukotriene B4(1-) => H2O + NADP+ + 5,12,20-TriHETE | cytosol | 1.14.13.30 | - | 10224163, 2377602, 9837935
RE3513 | O2 + 2 12-hydroxyeicosatetraenoate => 2 leukotriene B4(1-) | nucleus | 1.13.11.34 | ALOX5 | 10224163, 2377602, 9837935
RE3513 | O2 + 2 12-hydroxyeicosatetraenoate => 2 leukotriene B4(1-) | endoplasmic reticulum | 1.13.11.34 | - | 10224163, 2377602, 9837935
RE3514 | O2 + H+ + NADPH + leukotriene B4(1-) => H2O + NADP+ + 5,12,20-TriHETE | endoplasmic reticulum | 1.14.13.30 | (CYP4F2) or (CYP4F3) or (CYP4F22) | 10224163, 2377602, 9837935
RE3518 | O2 + H+ + NADPH + (5Z,9E,14Z)-(8xi,11R,12S)-11,12-epoxy-8-hydroxyicosa-5,9,14-trienoate => H2O + NADP+ + 20-OH-hepoxilin A3 | endoplasmic reticulum | 1.14.13.30 | (CYP4F2) or (CYP4F3) or (CYP4F22) | 10224163, 2377602, 9837935
RE3519 | H2O + (5Z,9E,14Z)-(8xi,11R,12S)-11,12-epoxy-8-hydroxyicosa-5,9,14-trienoate <=> (5Z,9E,12S,14Z)-8,11,12-trihydroxyicosa-5,9,14-trienoate | endoplasmic reticulum | 3.3.2.9 | EPHX1 | 3942774
RE3519 | H2O + (5Z,9E,14Z)-(8xi,11R,12S)-11,12-epoxy-8-hydroxyicosa-5,9,14-trienoate <=> (5Z,9E,12S,14Z)-8,11,12-trihydroxyicosa-5,9,14-trienoate | peroxisome | 3.3.2.9 | EPHX2 | 3942774
RE3520 | 12(S)-HPETE(1-) <=> (5Z,9E,14Z)-(8xi,11R,12S)-11,12-epoxy-8-hydroxyicosa-5,9,14-trienoate | cytosol | 1.11.1.9 | GPX4 | 10224163, 2377602, 3942774, 9837935
RE3518 | O2 + H+ + NADPH + (5Z,9E,14Z)-(8xi,11R,12S)-11,12-epoxy-8-hydroxyicosa-5,9,14-trienoate => H2O + NADP+ + 20-OH-hepoxilin A3 | cytosol | 1.14.13.30 | - | 10224163, 2377602, 9837935
RE3519 | H2O + (5Z,9E,14Z)-(8xi,11R,12S)-11,12-epoxy-8-hydroxyicosa-5,9,14-trienoate <=> (5Z,9E,12S,14Z)-8,11,12-trihydroxyicosa-5,9,14-trienoate | cytosol | 3.3.2.9 | EPHX2 | 3942774
RE3521 | Reduced glutathione + (5Z,9E,14Z)-(8xi,11R,12S)-11,12-epoxy-8-hydroxyicosa-5,9,14-trienoate <=> hepoxilin A3-C | cytosol | 2.5.1.18 | - | 9755286
RE3520 | 12(S)-HPETE(1-) <=> (5Z,9E,14Z)-(8xi,11R,12S)-11,12-epoxy-8-hydroxyicosa-5,9,14-trienoate | extracellular space | 1.11.1.9 | (GPX5) or (GPX6) or (GPX7) or (GPX3) | 10224163, 2377602, 3942774, 9837935
RE3520 | 12(S)-HPETE(1-) <=> (5Z,9E,14Z)-(8xi,11R,12S)-11,12-epoxy-8-hydroxyicosa-5,9,14-trienoate | mitochondrion | 1.11.1.9 | (GPX1) or (GPX4) | 10224163, 2377602, 3942774, 9837935
RE3521 | Reduced glutathione + (5Z,9E,14Z)-(8xi,11R,12S)-11,12-epoxy-8-hydroxyicosa-5,9,14-trienoate <=> hepoxilin A3-C | mitochondrion | 2.5.1.18 | (GSTZ1) or (MGST1) or (GSTK1) | 9755286
RE3520 | 12(S)-HPETE(1-) <=> (5Z,9E,14Z)-(8xi,11R,12S)-11,12-epoxy-8-hydroxyicosa-5,9,14-trienoate | nucleus | 1.11.1.9 | GPX4 | 10224163, 2377602, 3942774, 9837935
RE3521 | Reduced glutathione + (5Z,9E,14Z)-(8xi,11R,12S)-11,12-epoxy-8-hydroxyicosa-5,9,14-trienoate <=> hepoxilin A3-C | endoplasmic reticulum | 2.5.1.18 | (MGST3) or (MGST2) or (MGST1) | 9755286
RE3521 | Reduced glutathione + (5Z,9E,14Z)-(8xi,11R,12S)-11,12-epoxy-8-hydroxyicosa-5,9,14-trienoate <=> hepoxilin A3-C | peroxisome | 2.5.1.18 | GSTK1 | 9755286
RE3522 | O2 + H+ + NADPH + 12-hydroxyeicosatetraenoate => H2O + NADP+ + 12,20-DiHETE | cytosol | 1.14.13.30 | - | 3040745
RE3522 | O2 + H+ + NADPH + 12-hydroxyeicosatetraenoate => H2O + NADP+ + 12,20-DiHETE | endoplasmic reticulum | 1.14.13.30 | (CYP4F2) or (CYP4F3) or (CYP4F22) | 3040745
RE3525 | O2 + 2 5(S)-HETE => 2 leukotriene B4(1-) | cytosol | 1.13.11.31 | ALOX12 | 1326548, 7929234
RE3525 | O2 + 2 5(S)-HETE => 2 leukotriene B4(1-) | mitochondrion | 1.13.11.31 | - | 1326548, 7929234
RE3525 | O2 + 2 5(S)-HETE => 2 leukotriene B4(1-) | nucleus | 1.13.11.31 | - | 1326548, 7929234
RE3525 | O2 + 2 5(S)-HETE => 2 leukotriene B4(1-) | endoplasmic reticulum | 1.13.11.31 | - | 1326548, 7929234
RE3525 | O2 + 2 5(S)-HETE => 2 leukotriene B4(1-) | peroxisome | 1.13.11.31 | - | 1326548, 7929234